Reaction: Polyphosphate + H2O <-> Phosphate + Polyphosphate (SABIO-RK)

Escherichia coli: enzyme (EC 3.6.1.11).
  - Polyphosphate + H2O => Phosphate + Polyphosphate; rate law Hill Cooperativity; pH 7, 37 °C; S_half(Polyphosphate) 2e-05 ± 3e-06 M, concentration(unknown compound) 0.00125 to 0.01 mg/ml, Vmax 1.667e-06 ± 1.667e-07 mol s^-1 g^-1, Hill coefficient(Polyphosphate) 1.86 ± 0.41, kcat 0.05 ± 0.005 s^-1, concentration(Mg2+) 0.001 M, kcat/S_half(Polyphosphate) 2500 M^-1 s^-1, concentration(Polyphosphate) 0 to 0.0002 M